Cohesin complex, incomplete (Sycp1, Ss18I1, Rec8)
Organism: Mus musculus
Source: CORUM 5.0

Subunits:
Rec8
Ss18l1
Sycp1